D-sorbitol degradation I

Organisms with evidence: Malus domestica, Pyrus pyrifolia
Source: PlantCyc 17.0

Identifier: PWY-4101
Pathway class: Alditol Degradation
Linked pathways: D-sorbitol -> D-sorbitol biosynthesis I
Expected taxonomic range: rosids
References: PMID 13922173, 20158212, 7757342, 18566893, 10963448

Summary:
General information: Sorbitol is a hexitol, one of several acyclic polyols or sugar alcohols found in higher plants. In Rosaceae plants, sorbitol is the main photoassimilate produced in the leaves from which it is translocated to sink tissues. Sorbitol synthesis shares a common hexose phosphate pool with sucrose synthesis, and it was recently shown in apple that synthesis pathways are not independent from one another as sucrose-phosphate synthase was shown to be inhibited by D-sorbitol 6-phosphate, an intermediate in sorbitol biosynthesis. The translocated sorbitol is 'unloaded' in fruit tissues and eventually converted to fructose via a NAD+-dependent sorbitol dehydrogenase which is a key enzyme for the metabolic utilization of sorbitol and plays an important role in supplying carbon during fruit development of those plants which use sorbitol as the main product of photosynthesis.

Reaction steps:
1. D-sorbitol + NAD+ <=> keto-D-fructose + NADH + H+ (EC 1.1.1.14; RXN-7644)
   enzyme: sorbitol dehydrogenase [Arabidopsis thaliana], encoded by AT5G51970
   enzyme: sorbitol dehydrogenase [Malus domestica], gene not recorded; inhibited by Mg2+, Ca2+, Zn2+; evidence: PMID 10050321. Note: A heterodimeric enzyme was purified from the fruit of Malus domestica cv. Ourin. This enzyme was demonstrated to have NAD-dependent sorbitol dehydrogenase activity, which reversibly catalyzes the oxidation of sorbitol and the reduction of fructose. The specific activity of the enzyme was calculated at 1.11 μmol sorbitol.oxidized min^-1.mg^-1 protein. The enzyme has different pH optima for the oxidation of sorbitol (pH 9.6) and the reduction of fructose (pH 6.0). The enzyme is not specific to sorbitol and was also shown to catalyze the oxidation of xylitol and L-threitol. D-mannitol and ribitol were also oxidized but at a relatively low rate compared to the other substrates.
   enzyme: sorbitol dehydrogenase [Pyrus pyrifolia], gene not recorded; evidence: PMID 10963448. Note: A homotetrameric enzyme was purified from the fruit of the Japanese Pear Pyrus serotina. This enzyme was demonstrated to have NAD-dependent sorbitol dehydrogenase activity, which reversibly catalyzes the oxidation of sorbitol and the reduction of fructose. The specific activity of the sorbitol dehydrogenase (SDH) was calculated at 0.92 μmol sorbitol.oxidized s^-1.mg^-1 protein. The enzyme has different pH optima for the oxidation of sorbitol (pH 9.0, no activity detected below 7.0) and the reduction of fructose (pH 7.0, with a wide pH range: 5.0-8.0). The enzyme is not specific to sorbitol and was also shown to catalyze the oxidation of L-iditol, xylitol and L-threitol. The enzyme was inhibited by all the metal ions examined with mercury ions completely inhibiting the activity, showing that SDH is a thiol enzyme.
   enzyme: sorbitol dehydrogenase [Malus domestica], encoded by NAD-SDH; evidence: PMID 10050321. Note: Following the purification procedure used to isolate D-sorbitol dehydrogenase, a protein of lower molecular weight (42 kDa compared to 60 kDa for D-sorbitol dehydrogenase) was identified. This 42 kDa protein was used to isolate a cDNA from a cDNA library. This allowed for the characterization of the Malus domestica NAD-SDH gene which was expressed in E. coli and was confirmed to have sorbitol dehydrogenase activity. Although the gene was barely expressed in young apple fruits, its expression was markedly increased in the matured fruit.
2. keto-D-fructose => β-D-fructofuranose (RXN-14515; spontaneous)
3. β-D-fructofuranose + ATP => H+ + β-D-fructofuranose 6-phosphate + ADP (EC 2.7.1.4; FRUCTOKINASE-RXN)
   enzyme: fructokinase [Arabidopsis thaliana], encoded by AT1G50460, AT1G47840, AT3G20040, AT4G37840
   enzyme: hexokinase [Arabidopsis thaliana], encoded by HXK1 (AT4G29130); evidence: PMID 10402427, 9014361, 16376570. Note: The Arabidopsis thaliana gene HXK1 was selected for its ability to complement the phenotype of the hxk1 hxk2 yeast double mutant, which completely lacks hexokinase (HXK) activity. The gene allowed the recombinant yeast strains to grown on media supplemented with fructose. In spite of their ability to confer fructose utilization to the recombinant yeast, the enzyme encoded by this gene is unlikely to be a fructokinase as it is able to phosphorylate glucose (data not shown ). However, a later study showed that the enzyme was indeed able to catalyze the phosphorylation of both glucose and fructose, although the enzyme shows a definite preference for the former.
   enzyme: fructokinase [Nicotiana tabacum], encoded by Hxk2; evidence: PMID 15670855. Note: A cDNA was isolated from a cDNA library of Nicotiana tabacum leaves. The protein was shown to be targeted to the stroma of tobacco chloroplasts in in vitro assays. The protein is processed from a precursor size of 55 kDa to a mature size of 52 kDa. The gene, placed under control of the constitutive 35S CaMV promoter, was transformed into tobacco plants where it was shown to lead to up to sixfold increase in hexokinase activity. The enzyme activity was tested for its substrate specificity. The enzyme was shown to be able to catalyze the phosphorylation of glucose, fructose and mannose.
   enzyme: fructokinase [Hordeum vulgare], gene not recorded (protein fructokinase-II). Note: The metabolism of fructose from sucrose involves in its first step the irreversible phosphorylation of fructose by fructokinases. The purification of fructokinases from barley leaf extract led to the isolation of three isoenzymes designated fructokinase Ia and Ib and fructokinase II (FK-Ia, FK-Ib and FK-II), which were shown to allow the conversion of fructose into fructose-6-phosphate. Although these enzymes were isolated from highly purified preparations, they were not entirely homogeneous. Unlike FK-Ia and FK-Ib, the regulation of FK-II activity is not dependent upon fructose levels. At 20 mM concentration, fructose only slightly inhibits FK-II activity. This potentially indicates that the activity of FK-II might predominate when in vivo fructose concentrations are elevated. It was also shown that although FK-II could use UTP instead of ATP, it would do so with a Km 10-fold higher than that for ATP but a Vmax 5-fold lower. The enzyme activity was shown to require a monovalent cation (K+). Sucrose, glucose, fructose-1,6-biphosphate and glucose-1,6-biphosphate were shown to have no effect on the activity of FK-Ia when ATP and fructose were used as substrates.
   enzyme: fructokinase [Hordeum vulgare], gene not recorded (protein fructokinase-Ib); inhibited by D-fructose. Note: The metabolism of fructose from sucrose involves in its first step the irreversible phosphorylation of fructose by fructokinases. The purification of fructokinases from barley leaf extract led to the isolation of three isoenzymes designated fructokinase Ia and Ib and fructokinase II (FK-Ia, FK-Ib and FK-II), which were shown to allow the conversion of fructose into fructose-6-phosphate. Although these enzymes were isolated from highly purified preparations, they were not entirely homogeneous. The regulation of FK-Ib activity is highly dependent upon fructose levels. At 20 mM concentration, fructose inhibits FK-Ib activity. It was also shown that FK-Ib could use UTP instead of ATP with a Km about 10-fold that for ATP and a Vmax about 50% than that for ATP. The enzyme activity was shown to require a monovalent cation (K+). Sucrose, glucose, fructose-1,6-biphosphate and glucose-1,6-biphosphate were shown to have no effect on the activity of FK-Ib when ATP and fructose were used as substrates.
   enzyme: fructokinase [Hordeum vulgare], gene not recorded (protein fructokinase-Ia); inhibited by D-fructose. Note: The metabolism of fructose from sucrose involves in its first step the irreversible phosphorylation of fructose by fructokinases. The purification of fructokinases from barley leaf extract led to the isolation of three isoenzymes designated fructokinase Ia and Ib and fructokinase II (FK-Ia, FK-Ib and FK-II), which were shown to allow the conversion of fructose into fructose-6-phosphate. Although these enzymes were isolated from highly purified preparations, they were not entirely homogeneous. The regulation of FK-Ia activity is highly dependent upon fructose levels. At 20 mM concentration, fructose inhibits FK-Ia activity. It was also shown that although FK-Ia could use UTP instead of ATP, it would do so with a Km 5-fold higher than that for ATP but a Vmax 5-fold lower. The enzyme activity was shown to require a monovalent cation (K+). Sucrose, glucose, fructose-1,6-biphosphate and glucose-1,6-biphosphate were shown to have no effect on the activity of FK-Ia when ATP and fructose were used as substrates.
   enzyme: fructokinase [Solanum lycopersicum], gene not recorded (protein fructokinase I); inhibited by D-fructose, β-D-fructofuranose 6-phosphate (noncompetitive). Note: The metabolism of fructose from sucrose involves in its first step the irreversible phosphorylation of fructose by fructokinases. The purification of fructokinases from young tomatoes led to the isolation of two isoenzymes designated fructokinase I and II (FKI and FKII), which were shown to allow the conversion of fructose into fructose-6-phosphate. The regulation of FKI activity is highly dependent upon fructose levels. At low levels (0.05-0.2 mM) fructose acts as a non-competitive inhibitor with respect to ATP. This inhibition changed to uncompetitive when higher concentrations (0.5-10 mM) of fructose were used. These data indicated that substrate addition is ordered, with ATP being added first. Similarly, ADP acted as a non-competitive inhibitor with respect to ATP in 0.5 mM fructose and as an uncompetitive inhibitor in 3 mM fructose. Fructose-6-phosphate only acted as a weak non-competitive inhibitor with respect to fructose. This enzyme was shown to have two isoelectric points of 6.42 and 6.55.
   enzyme: fructokinase [Solanum lycopersicum], gene not recorded (protein fructokinase (recombinant)); inhibited by β-D-fructofuranose 6-phosphate (noncompetitive), D-fructose
   enzyme: fructokinase [Solanum lycopersicum], gene not recorded (protein fructokinase II); inhibited by ADP, β-D-fructofuranose 6-phosphate (noncompetitive), D-fructose. Note: The metabolism of fructose from sucrose involves in its first step the irreversible phosphorylation of fructose by fructokinases. The purification of fructokinases from young tomatoes led to the isolation of two isoenzymes designated fructokinase I and II (FKI and FKII), which were shown to allow the conversion of fructose into fructose-6-phosphate. The regulation of FKII activity is highly dependent upon fructose levels. At low levels (0.05-0.2 mM) fructose acts as a non-competitive inhibitor with respect to ATP. This inhibition changed to uncompetitive when higher concentrations (0.5-10 mM) of fructose were used. These data indicated that substrate addition is ordered, with ATP being added first. Similarly, ADP acted as a non-competitive inhibitor with respect to ATP in 0.5 mM fructose and as an uncompetitive inhibitor in 3 mM fructose. Fructose-6-phosphate only acted as a weak non-competitive inhibitor with respect to fructose. This enzyme was shown to have two isoelectric points of 6.07 and 6.55.

Genes (8): AT5G51970, NAD-SDH, AT1G50460, AT1G47840, HXK1, Hxk2, AT3G20040, AT4G37840
